Pathway: IMP biosynthesis via de novo pathway
Organism: Oenococcus oeni (strain ATCC BAA-331 / PSU-1)

Class: Purine metabolism

Sub-pathway: 5-amino-1-(5-phospho-D-ribosyl)imidazole-4-carboxamide from 5-amino-1-(5-phospho-D-ribosyl)imidazole-4-carboxylate
Step 1 of 2: Phosphoribosylaminoimidazole-succinocarboxamide synthase, gene purC (OEOE_1136), UniProt Q04EU0, EC 6.3.2.6
  5-amino-1-(5-phospho-D-ribosyl)imidazole-4-carboxylate + L-aspartate + ATP = (2S)-2-[5-amino-1-(5-phospho-beta-D-ribosyl)imidazole-4-carboxamido]succinate + ADP + phosphate + 2 H(+) [RHEA:22628]
  Evidence for the pathway: by sequence model

Sub-pathway: 5-formamido-1-(5-phospho-D-ribosyl)imidazole-4-carboxamide from 5-amino-1-(5-phospho-D-ribosyl)imidazole-4-carboxamide (10-formyl THF route)
Step 1 of 1: Bifunctional purine biosynthesis protein PurH, gene purH (OEOE_1129), UniProt Q04EU6, EC 2.1.2.3, 3.5.4.10
  (6R)-10-formyltetrahydrofolate + 5-amino-1-(5-phospho-beta-D-ribosyl)imidazole-4-carboxamide = 5-formamido-1-(5-phospho-D-ribosyl)imidazole-4-carboxamide + (6S)-5,6,7,8-tetrahydrofolate [RHEA:22192]
  IMP + H2O = 5-formamido-1-(5-phospho-D-ribosyl)imidazole-4-carboxamide [RHEA:18445]
  Evidence for the pathway: by sequence model

Sub-pathway: IMP from 5-formamido-1-(5-phospho-D-ribosyl)imidazole-4-carboxamide
Step 1 of 1: Bifunctional purine biosynthesis protein PurH, gene purH (OEOE_1129), UniProt Q04EU6, EC 2.1.2.3, 3.5.4.10
  (6R)-10-formyltetrahydrofolate + 5-amino-1-(5-phospho-beta-D-ribosyl)imidazole-4-carboxamide = 5-formamido-1-(5-phospho-D-ribosyl)imidazole-4-carboxamide + (6S)-5,6,7,8-tetrahydrofolate [RHEA:22192]
  IMP + H2O = 5-formamido-1-(5-phospho-D-ribosyl)imidazole-4-carboxamide [RHEA:18445]
  Evidence for the pathway: by sequence model
